bisphenol A (part 35 of 39)
Homo sapiens, Comparative Toxicogenomics Database, MeSH C006780

- bisphenol A results in increased estradiol secretion, in Serum (PMID 24786630)
- bisphenol A results in increased estradiol secretion, in Fetus, Lung, Fibroblasts, Cell Line (PMID 29275510)
- bisphenol A results in increased estradiol secretion, in MCF-7 Cells (PMID 30817981)
- bisphenol A results in increased estradiol secretion, in Mammary Glands, Human, Cell Line, Tumor (PMID 30817981)
- bisphenol A results in increased estradiol secretion, in Mammary Glands, Human, Fibroblasts, Cell Line (PMID 30817981)
- bisphenol A results in decreased estrogen biosynthetic process, in Placenta, Cell Line (PMID 31374317)
- [bisphenol A results in decreased estrogen biosynthetic process] which results in decreased abundance of Estradiol, in Placenta, Cell Line (PMID 31374317)
- [Ketoconazole co-treated with bisphenol A] results in increased estrogen biosynthetic process, in Adrenal Glands, Cell Line, Tumor (PMID 31352099)
- [[Ketoconazole co-treated with bisphenol A] results in increased estrogen biosynthetic process] which results in increased secretion of Estradiol, in Adrenal Glands, Cell Line, Tumor (PMID 31352099)
- bisphenol A affects estrogen metabolic process, in Trophoblasts, Cell Line (PMID 34537452)
- bisphenol A affects estrogen metabolic process, in Adrenal Cortex, Cell Line, Tumor (PMID 33753083)
- [bisphenol A affects estrogen metabolic process] which results in increased abundance of Estradiol, in Trophoblasts, Cell Line (PMID 34537452)
- [bisphenol A affects estrogen metabolic process] which results in increased abundance of Estradiol, in Adrenal Cortex, Cell Line, Tumor (PMID 33753083)
- [bisphenol A co-treated with 2,4,5,2',4',5'-hexachlorobiphenyl co-treated with Benzo(a)pyrene co-treated with perfluorooctane sulfonic acid] affects estrogen metabolic process, in Granulosa Cells, Cell Line (PMID 34929288)
- [[bisphenol A co-treated with 2,4,5,2',4',5'-hexachlorobiphenyl co-treated with Benzo(a)pyrene co-treated with perfluorooctane sulfonic acid] affects estrogen metabolic process] which results in decreased abundance of Estradiol, in Granulosa Cells, Cell Line (PMID 34929288)
- bisphenol A results in increased estrogen metabolic process, in Cell Line, Tumor (PMID 24563381)
- Fulvestrant inhibits the reaction [[bisphenol A affects estrogen metabolic process] which results in increased abundance of Estradiol], in Trophoblasts, Cell Line (PMID 34537452)
- bisphenol A affects estrogen secretion, in Granulosa Cells, Cell Line, Tumor (PMID 33258555)
- [bisphenol A affects estrogen secretion] which results in decreased secretion of Estradiol, in Granulosa Cells, Cell Line, Tumor (PMID 33258555)
- bisphenol A affects fat cell differentiation, in Adipocytes (PMID 34186270)
- bisphenol A promotes the reaction [[1-Methyl-3-isobutylxanthine co-treated with Dexamethasone co-treated with INS protein] results in increased fat cell differentiation], in 3T3-L1 Cells (PMID 30408883)
- bisphenol A results in increased fat cell differentiation, in Cells, Cultured (PMID 24418828)
- bisphenol A results in increased fat cell differentiation, in Adipocytes (PMID 24418828)
- bisphenol A results in increased fat cell differentiation, in Adipose Tissue, Adult Stem Cells, Cells, Cultured (PMID 25143472)
- Fulvestrant inhibits the reaction [bisphenol A results in increased fat cell differentiation], in Adipose Tissue, Adult Stem Cells, Cells, Cultured (PMID 25143472)
- bisphenol A results in increased fatty acid biosynthetic process, in Hepatocytes, Cell Line, Transformed (PMID 27014939)
- bisphenol A affects fatty acid derivative metabolic process, in Plasma (PMID 29627605)
- [bisphenol A affects fatty acid derivative metabolic process] which results in increased abundance of Endocannabinoids, in Plasma (PMID 29627605)
- [bisphenol A affects fatty acid derivative metabolic process] which results in increased abundance of hexadecanamide, in Plasma (PMID 29627605)
- [bisphenol A affects fatty acid derivative metabolic process] which results in increased abundance of kemamide S analog, in Plasma (PMID 29627605)
- [bisphenol A affects fatty acid derivative metabolic process] which results in increased abundance of linoleamide, in Plasma (PMID 29627605)
- [bisphenol A affects fatty acid derivative metabolic process] which results in increased abundance of Lysophosphatidylcholines, in Plasma (PMID 29627605)
- [bisphenol A affects fatty acid derivative metabolic process] which results in increased abundance of lysophosphatidylethanolamine analog, in Plasma (PMID 29627605)
- [bisphenol A affects fatty acid derivative metabolic process] which results in increased abundance of oleylamide, in Plasma (PMID 29627605)
- [bisphenol A affects fatty acid derivative metabolic process] which results in increased abundance of palmitoleic acid analog, in Plasma (PMID 29627605)
- [bisphenol A affects fatty acid derivative metabolic process] which results in increased abundance of stearic acid analog, in Plasma (PMID 29627605)
- Acetylcysteine inhibits the reaction [[bisphenol A affects fatty acid homeostasis] which results in increased uptake of and results in increased abundance of Fatty Acids], in Liver (PMID 35622622)
- [bisphenol A affects fatty acid homeostasis] which results in increased uptake of and results in increased abundance of Fatty Acids, in Liver (PMID 35622622)
- bisphenol A affects fatty acid metabolic process, in Mesenchymal Stem Cells, Cells, Cultured, Adipocytes (PMID 38048832)
- [bisphenol A affects fatty acid metabolic process] which results in decreased export of Fatty Acids, in Mesenchymal Stem Cells, Cells, Cultured, Adipocytes, Extracellular Fluid (PMID 38048832)
- bisphenol A affects fatty acid transport, in Liver, Cell Line (PMID 32623698)
- [bisphenol A affects fatty acid transport] which results in increased uptake of Fatty Acids, in Liver, Cell Line (PMID 32623698)
- Fulvestrant inhibits the reaction [[bisphenol A affects fatty acid transport] which results in increased uptake of Fatty Acids], in Liver, Cell Line (PMID 32623698)
- HNF1B protein inhibits the reaction [[bisphenol A affects fatty acid transport] which results in increased uptake of Fatty Acids], in Liver, Cell Line (PMID 32623698)
- PPARG protein affects the reaction [[bisphenol A affects fatty acid transport] which results in increased uptake of Fatty Acids], in Liver, Cell Line (PMID 32623698)
- PPARG protein affects the reaction [Fulvestrant inhibits the reaction [[bisphenol A affects fatty acid transport] which results in increased uptake of Fatty Acids]], in Liver, Cell Line (PMID 32623698)
- bisphenol A results in decreased filamentous actin, in Kidney Tubules, Proximal, Epithelial Cells, Cells, Cultured (PMID 36206637)
- bisphenol A results in decreased flagellated sperm motility, in Spermatozoa (PMID 24786630)
- bisphenol A results in increased focal adhesion assembly, in Breast, Cell Line, Tumor (PMID 25096985, 32325111)
- GPER1 protein affects the reaction [bisphenol A results in increased focal adhesion assembly], in Breast, Cell Line, Tumor (PMID 32325111)
- RTKI cpd inhibits the reaction [bisphenol A results in increased focal adhesion assembly], in Breast, Cell Line, Tumor (PMID 32325111)
- [FLG gene mutant form affects the susceptibility to bisphenol A] which results in decreased follicle-stimulating hormone secretion, in Serum (PMID 30245359)
- [bisphenol A affects mitotic cell cycle process] which results in decreased G0 to G1 transition, in Ovary, Epithelial Cells, Cell Line (PMID 35429799)
- [bisphenol A affects mitotic cell cycle process] which results in decreased G0 to G1 transition, in Urinary Bladder, Cell Line (PMID 38372072)
- [bisphenol A affects mitotic cell cycle process] which results in decreased G0 to G1 transition, in Urinary Bladder, Cell Line, Tumor (PMID 38372072)
- [bisphenol A affects negative regulation of mitotic cell cycle] which affects G0 to G1 transition, in MCF-7 Cells (PMID 31916403)
- [[bisphenol A co-treated with 4-cumylphenol] affects negative regulation of mitotic cell cycle] which affects G0 to G1 transition, in MCF-7 Cells (PMID 31916403)
- [[bisphenol A co-treated with Quercetin] affects mitotic cell cycle process] which results in increased G0 to G1 transition, in HT29 Cells (PMID 36982678)
- [[bisphenol A co-treated with Quercetin metabolite] affects mitotic cell cycle process] which results in decreased G0 to G1 transition, in HT29 Cells (PMID 36982678)
- bisphenol A inhibits the reaction [[Tamoxifen results in increased negative regulation of mitotic cell cycle] which results in increased G0 to G1 transition], in MCF-7 Cells (PMID 30467747)
- [bisphenol A affects mitotic cell cycle process] which results in increased G2/M transition of mitotic cell cycle, in MCF-7 Cells (PMID 31601247)
- [bisphenol A affects mitotic cell cycle process] which results in increased G2/M transition of mitotic cell cycle, in Urinary Bladder, Cell Line (PMID 38372072)
- [bisphenol A affects mitotic cell cycle process] which results in increased G2/M transition of mitotic cell cycle, in Urinary Bladder, Cell Line, Tumor (PMID 38372072)
- [bisphenol A affects mitotic cell cycle process] which results in increased G2/M transition of mitotic cell cycle, in Colon, Cell Line (PMID 36633214)
- [bisphenol A affects negative regulation of mitotic cell cycle] which affects G2/M transition of mitotic cell cycle, in MCF-7 Cells (PMID 31916403)
- [[bisphenol A co-treated with 4-cumylphenol] affects negative regulation of mitotic cell cycle] which affects G2/M transition of mitotic cell cycle, in MCF-7 Cells (PMID 31916403)
- bisphenol A inhibits the reaction [[Tamoxifen results in increased negative regulation of mitotic cell cycle] which results in decreased G2/M transition of mitotic cell cycle], in MCF-7 Cells (PMID 30467747)
- diphenyleneiodonium inhibits the reaction [[bisphenol A affects mitotic cell cycle process] which results in increased G2/M transition of mitotic cell cycle], in Colon, Cell Line (PMID 36633214)
- Melatonin inhibits the reaction [[bisphenol A affects mitotic cell cycle process] which results in increased G2/M transition of mitotic cell cycle], in Colon, Cell Line (PMID 36633214)
- bisphenol A affects the reaction [[Acetylcysteine co-treated with ascorbate-2-phosphate] affects gap junction-mediated intercellular transport], in Granulosa Cells, Cells, Cultured (PMID 32610363)
- bisphenol A results in decreased gap junction-mediated intercellular transport, in Keratinocytes, Cell Line, Tumor (PMID 30187510)
- Fulvestrant affects the reaction [bisphenol A affects the reaction [[Acetylcysteine co-treated with ascorbate-2-phosphate] affects gap junction-mediated intercellular transport]], in Granulosa Cells, Cells, Cultured (PMID 32610363)
- Fulvestrant inhibits the reaction [bisphenol A results in decreased gap junction-mediated intercellular transport], in Keratinocytes, Cell Line, Tumor (PMID 30187510)
- bisphenol A affects gene expression, in Blood (PMID 31004310)
- bisphenol A affects gluconeogenesis, in Hep G2 Cells (PMID 31121516)
- [bisphenol A affects gluconeogenesis] which results in increased secretion of Glucose, in Hep G2 Cells (PMID 31121516)
- bisphenol A results in decreased glucose catabolic process, in Hepatocytes, Cell Line (PMID 29793316)
- Curcumin inhibits the reaction [bisphenol A results in decreased glucose catabolic process], in Hepatocytes, Cell Line (PMID 29793316)
- pyrazolanthrone inhibits the reaction [bisphenol A results in decreased glucose catabolic process], in Hepatocytes, Cell Line (PMID 29793316)
- bisphenol A affects glucose metabolic process, in Plasma (PMID 32574892)
- bisphenol A affects glucose transmembrane transport, in Ovary, Cell Line, Tumor (PMID 37080528)
- [bisphenol A affects glucose transmembrane transport] which results in decreased uptake of Glucose, in Ovary, Cell Line, Tumor (PMID 37080528)
- bisphenol A affects glutamate biosynthetic process, in Hep G2 Cells (PMID 31121516)
- bisphenol A affects glutamine biosynthetic process, in Hep G2 Cells (PMID 31121516)
- bisphenol A affects glutathione metabolic process, in Erythrocytes (PMID 28259788)
- bisphenol A affects glutathione metabolic process, in Trophoblasts, Cell Line, Transformed (PMID 38326183)
- bisphenol A affects glutathione metabolic process, in Breast, Cell Line, Tumor (PMID 39736419)
- [bisphenol A affects glutathione metabolic process] which results in decreased abundance of Glutathione, in Erythrocytes (PMID 28259788)
- [bisphenol A affects glutathione metabolic process] which results in decreased abundance of Glutathione, in Trophoblasts, Cell Line, Transformed (PMID 38326183)
- [bisphenol A affects glutathione metabolic process] which results in decreased abundance of Glutathione, in Breast, Cell Line, Tumor (PMID 39736419)
- [bisphenol A affects glutathione metabolic process] which results in increased abundance of Glutathione, in Prostate, Cell Line (PMID 31875995)
- bisphenol A inhibits the reaction [naringenin results in increased glutathione metabolic process], in HT29 Cells (PMID 36235125)
- bisphenol A inhibits the reaction [[naringenin results in increased glutathione metabolic process] which results in decreased abundance of Glutathione], in HT29 Cells (PMID 36235125)
- bisphenol A results in increased glutathione metabolic process, in HT29 Cells (PMID 36235125)
- [bisphenol A results in increased glutathione metabolic process] which results in decreased abundance of Glutathione, in HT29 Cells (PMID 36235125)
- naringenin promotes the reaction [bisphenol A results in increased glutathione metabolic process], in HT29 Cells (PMID 36235125)
- naringenin promotes the reaction [[bisphenol A results in increased glutathione metabolic process] which results in decreased abundance of Glutathione], in HT29 Cells (PMID 36235125)
- bisphenol A affects glutathione peroxidase activity, in Cervix Uteri, Cell Line (PMID 18246544)
- bisphenol A results in decreased glutathione peroxidase activity, in Colon, Cell Line (PMID 36633214)
- Melatonin inhibits the reaction [bisphenol A results in decreased glutathione peroxidase activity], in Colon, Cell Line (PMID 36633214)
- Phytochemicals inhibits the reaction [bisphenol A affects glutathione peroxidase activity], in Cervix Uteri, Cell Line (PMID 18246544)
- bisphenol A affects glycine biosynthetic process, in Hep G2 Cells (PMID 31121516)
- [bisphenol A affects glycine biosynthetic process] which results in increased secretion of Glycine, in Hep G2 Cells (PMID 31121516)
- bisphenol A affects glycogen metabolic process, in Liver, Cell Line (PMID 32623698)
- [bisphenol A affects glycogen metabolic process] which results in increased abundance of Glycogen, in Liver, Cell Line (PMID 32623698)
- Fulvestrant inhibits the reaction [[bisphenol A affects glycogen metabolic process] which results in increased abundance of Glycogen], in Liver, Cell Line (PMID 32623698)
- HNF1B protein inhibits the reaction [[bisphenol A affects glycogen metabolic process] which results in increased abundance of Glycogen], in Liver, Cell Line (PMID 32623698)
- PPARG protein affects the reaction [[bisphenol A affects glycogen metabolic process] which results in increased abundance of Glycogen], in Liver, Cell Line (PMID 32623698)
- PPARG protein affects the reaction [Fulvestrant inhibits the reaction [[bisphenol A affects glycogen metabolic process] which results in increased abundance of Glycogen]], in Liver, Cell Line (PMID 32623698)
- bisphenol A affects glycolytic process, in Urinary Bladder, Cell Line, Tumor (PMID 36011004)
- bisphenol A results in decreased glycolytic process, in Urinary Bladder, Fibroblasts, Cells, Cultured (PMID 34771623)
- bisphenol A results in increased head development, in Head (PMID 21900077)
- bisphenol A affects heme metabolic process, in Plasma (PMID 29627605)
- [bisphenol A affects heme metabolic process] which results in increased abundance of Biliverdine, in Plasma (PMID 29627605)
- bisphenol A results in increased histone acetylation, in MCF-7 Cells (PMID 24533973, 25088689)
- KMT2D mutant form inhibits the reaction [bisphenol A results in increased histone acetylation], in MCF-7 Cells (PMID 25088689)
- [bisphenol A results in increased histone H3-K4 trimethylation] which results in increased histone binding, in Endometrium, Stromal Cells, Cell Line, Transformed (PMID 33022573)
- [[bisphenol A results in increased histone H3-K4 trimethylation] which results in increased histone binding] which binds to ESR2 exon, in Endometrium, Stromal Cells, Cell Line, Transformed (PMID 33022573)
- [[bisphenol A results in increased histone H3-K4 trimethylation] which results in increased histone binding] which binds to ESR2 promoter, in Endometrium, Stromal Cells, Cell Line, Transformed (PMID 33022573)
- bisphenol A affects histone H3-K27 acetylation, in Uterus, Tumor Cells, Cultured (PMID 36306618)
- bisphenol A results in increased histone H3K27 trimethyltransferase activity, in PC-3 Cells (PMID 31610501)
- [bisphenol A co-treated with KDM2A protein] results in decreased histone H3-K36 dimethylation, in MCF-7 Cells (PMID 37315367)
- [[bisphenol A co-treated with KDM2A protein] results in decreased histone H3-K36 dimethylation] which results in decreased methylation of TET2 promoter, in MCF-7 Cells (PMID 37315367)
- bisphenol A results in decreased histone H3-K36 dimethylation, in MCF-7 Cells (PMID 37315367)
- [bisphenol A co-treated with KDM2A protein] results in decreased histone H3-K36 methylation, in MCF-7 Cells (PMID 37315367)
- bisphenol A results in decreased histone H3-K36 methylation, in MCF-7 Cells (PMID 37315367)
- bisphenol A affects histone H3K4 methyltransferase activity, in PC-3 Cells (PMID 31610501)
- bisphenol A affects histone H3-K4 trimethylation, in HeLa Cells (PMID 36572933)
- [bisphenol A affects histone H3-K4 trimethylation] which results in decreased methylation of ESR1 promoter, in HeLa Cells (PMID 36572933)
- [bisphenol A affects histone H3-K4 trimethylation] which results in increased methylation of ARID2 promoter, in HeLa Cells (PMID 36572933)
- [bisphenol A affects histone H3-K4 trimethylation] which results in increased methylation of ATM promoter, in HeLa Cells (PMID 36572933)
- [bisphenol A affects histone H3-K4 trimethylation] which results in increased methylation of OGG1 promoter, in HeLa Cells (PMID 36572933)
- [bisphenol A affects histone H3-K4 trimethylation] which results in increased methylation of UPF1 promoter, in HeLa Cells (PMID 36572933)
- [bisphenol A affects histone H3-K4 trimethylation] which results in increased methylation of UPF2 promoter, in HeLa Cells (PMID 36572933)
- bisphenol A results in decreased histone H3-K4 trimethylation, in Neurons, Cell Line, Tumor (PMID 28765096)
- bisphenol A results in increased histone H3-K4 trimethylation, in MCF-7 Cells (PMID 25088689, 27182052)
- bisphenol A results in increased histone H3-K4 trimethylation, in Endometrium, Stromal Cells, Cell Line, Transformed (PMID 33022573)
- KMT2D mutant form inhibits the reaction [bisphenol A results in increased histone H3-K4 trimethylation], in MCF-7 Cells (PMID 25088689)
- [NR1I2 gene results in increased susceptibility to bisphenol A] which results in increased histone H3-K4 trimethylation, in Aorta (PMID 29425287)
- [bisphenol A co-treated with mono-(2-ethylhexyl)phthalate co-treated with tubastatin A] results in increased histone H3-K9 acetylation, in Thyroid Gland, Cell Line, Tumor (PMID 34910997)
- [bisphenol A co-treated with tubastatin A] results in increased histone H3-K9 acetylation, in Thyroid Gland, Cell Line, Tumor (PMID 34910997)
- bisphenol A results in decreased histone H3-K9 acetylation, in Neurons, Cell Line, Tumor (PMID 28765096)
- bisphenol A results in decreased histone H3-K9 trimethylation, in Neurons, Cell Line, Tumor (PMID 28765096)
- bisphenol A results in decreased histone H3-K9 trimethylation, in HeLa Cells (PMID 36572933)
- [bisphenol A results in decreased histone H3-K9 trimethylation] which results in decreased methylation of SMG7 promoter, in HeLa Cells (PMID 36572933)
- [bisphenol A results in decreased histone H3-K9 trimethylation] which results in decreased methylation of STAT2 promoter, in HeLa Cells (PMID 36572933)
- [bisphenol A results in decreased histone H3-K9 trimethylation] which results in decreased methylation of XRCC5 promoter, in HeLa Cells (PMID 36572933)
- bisphenol A results in increased histone H3K9 trimethyltransferase activity, in PC-3 Cells (PMID 31610501)
- bisphenol A results in increased histone H4 acetylation, in HeLa Cells (PMID 36572933)
- bisphenol A results in increased histone methylation, in MCF-7 Cells (PMID 24533973)
- 4-(6-bromo-1,3-benzodioxol-5-yl)-3a,4,5,9b-3H-cyclopenta(c)quinoline inhibits the reaction [bisphenol A results in increased homotypic cell-cell adhesion], in Ovary, Cell Line, Tumor, Spheroids, Cellular (PMID 37610061)
- bisphenol A results in increased homotypic cell-cell adhesion, in Ovary, Cell Line, Tumor, Spheroids, Cellular (PMID 37610061)
- GPER1 protein affects the reaction [bisphenol A results in increased homotypic cell-cell adhesion], in Ovary, Cell Line, Tumor, Spheroids, Cellular (PMID 37610061)
- XPO5 protein affects the reaction [bisphenol A results in increased homotypic cell-cell adhesion], in Ovary, Cell Line, Tumor, Spheroids, Cellular (PMID 37610061)
- bisphenol A affects hormone metabolic process, in Serum (PMID 20797929)
- bisphenol A results in increased host-mediated regulation of intestinal microbiota composition, in Cell-Free System (PMID 29778027)
- bisphenol A results in increased hypomethylation of CpG island, in Placenta, Trophoblasts, Cell Line (PMID 30352284)
- [[Endocrine Disruptors results in increased abundance of bisphenol A] which results in increased IgE immunoglobulin complex, circulating] which results in increased secretion of IGES protein, in Serum (PMID 32909835)
- [[Endocrine Disruptors results in increased abundance of bisphenol A] which results in increased IgE immunoglobulin complex, circulating] which results in increased secretion of IGHE protein, in Serum (PMID 32909835)
- bisphenol A inhibits the reaction [[Dihydrotestosterone results in increased import into nucleus] which affects the localization of AR protein], in CHO Cells (PMID 31415812)
- [bisphenol A results in decreased secretion of INHBB protein] which results in decreased inhibin secretion, in Serum (PMID 28637469)
- bisphenol A results in decreased insulin receptor signaling pathway, in Adipocytes (PMID 24349194)
- pyrazolanthrone inhibits the reaction [bisphenol A results in decreased insulin receptor signaling pathway], in Adipocytes (PMID 24349194)
- [bisphenol A co-treated with Genistein] results in increased intracellular estrogen receptor signaling pathway, in HeLa Cells (PMID 24284790)
- bisphenol A results in increased intracellular estrogen receptor signaling pathway, in Blood, Leukocytes (PMID 21831745)
- bisphenol A results in increased intracellular estrogen receptor signaling pathway, in Leukocytes, Mononuclear, Cells, Cultured (PMID 29192164)
- bisphenol A results in increased intracellular estrogen receptor signaling pathway, in MCF-7 Cells (PMID 36513145)
- bisphenol A results in increased intrinsic apoptotic signaling pathway in response to endoplasmic reticulum stress, in Stromal Cells (PMID 35940389)
- bisphenol A affects isoleucine biosynthetic process, in Hep G2 Cells (PMID 31121516)
- bisphenol A inhibits the reaction [INS1 protein results in increased JNK cascade], in Adipocytes (PMID 24349194)
- bisphenol A results in increased JNK cascade, in Hepatocytes, Cell Line (PMID 29793316)
- Curcumin inhibits the reaction [bisphenol A results in increased JNK cascade], in Hepatocytes, Cell Line (PMID 29793316)
- bisphenol A affects lactate biosynthetic process, in Hep G2 Cells (PMID 31121516)
- [bisphenol A affects lactate biosynthetic process] which results in increased secretion of Lactic Acid, in Hep G2 Cells (PMID 31121516)
- bisphenol A results in increased lactate biosynthetic process, in Ovary, Cell Line, Tumor (PMID 28709040)
- bisphenol A results in increased lactate dehydrogenase activity, in Ovary, Oocytes, Granulosa Cells (PMID 37084542)
- bisphenol A affects lactate transport, in Ovary, Cell Line, Tumor (PMID 37080528)
- [bisphenol A affects lactate transport] which results in increased export of Lactic Acid, in Ovary, Cell Line, Tumor (PMID 37080528)
- bisphenol A promotes the reaction [[1-Methyl-3-isobutylxanthine co-treated with Dexamethasone co-treated with INS protein] results in increased lipid biosynthetic process], in 3T3-L1 Cells (PMID 30408883)
- [bisphenol A promotes the reaction [[1-Methyl-3-isobutylxanthine co-treated with Dexamethasone co-treated with INS protein] results in increased lipid biosynthetic process]] which results in increased expression of ADIPOQ mRNA, in 3T3-L1 Cells (PMID 30408883)
- [bisphenol A promotes the reaction [[1-Methyl-3-isobutylxanthine co-treated with Dexamethasone co-treated with INS protein] results in increased lipid biosynthetic process]] which results in increased expression of CEBPA mRNA, in 3T3-L1 Cells (PMID 30408883)
- [bisphenol A promotes the reaction [[1-Methyl-3-isobutylxanthine co-treated with Dexamethasone co-treated with INS protein] results in increased lipid biosynthetic process]] which results in increased expression of FABP4 mRNA, in 3T3-L1 Cells (PMID 30408883)
- bisphenol A results in increased lipid biosynthetic process, in Hep G2 Cells (PMID 28483554)
- bisphenol A results in increased lipid biosynthetic process, in Embryo, Mammalian, Mesoderm, Stem Cells, Cells, Cultured (PMID 27815650)
- MIR192 mRNA affects the reaction [bisphenol A results in increased lipid biosynthetic process], in Hep G2 Cells (PMID 28483554)
- bisphenol A results in increased lipid catabolic process, in Bone and Bones, Mesenchymal Stem Cells (PMID 26822619)
- 4-phenylbutyric acid inhibits the reaction [bisphenol A results in increased lipid droplet formation], in Liver, Cell Line, Transformed (PMID 36670177)
- bisphenol A analog results in increased lipid droplet formation, in Hep G2 Cells (PMID 32763284)
- [bisphenol A co-treated with bisphenol F co-treated with bisphenol S] results in increased lipid droplet formation, in Adipocytes, Cells, Cultured (PMID 35736896)
- bisphenol A promotes the reaction [[Dexamethasone co-treated with 1-Methyl-3-isobutylxanthine co-treated with INS protein] results in increased lipid droplet formation], in Bone Marrow, Mesenchymal Stem Cells, Cells, Cultured (PMID 31016361)
- bisphenol A results in increased lipid droplet formation, in Adipose Tissue, Mesenchymal Stem Cells, Cells, Cultured (PMID 29721103)
- bisphenol A results in increased lipid droplet formation, in Hepatocytes, Cell Line, Tumor (PMID 32353385)
- bisphenol A results in increased lipid droplet formation, in Hep G2 Cells (PMID 32763284)
- bisphenol A results in increased lipid droplet formation, in Liver, Cell Line (PMID 32623698, 36466761, 37046073)
- bisphenol A results in increased lipid droplet formation, in Liver, Cell Line, Transformed (PMID 36670177)
- bisphenol A results in increased lipid droplet formation, in Adipocytes, Cells, Cultured (PMID 35736896)
- Fulvestrant inhibits the reaction [[bisphenol A co-treated with bisphenol F co-treated with bisphenol S] results in increased lipid droplet formation], in Adipocytes, Cells, Cultured (PMID 35736896)
- Fulvestrant inhibits the reaction [bisphenol A results in increased lipid droplet formation], in Liver, Cell Line (PMID 32623698)
- Fulvestrant inhibits the reaction [bisphenol A results in increased lipid droplet formation], in Adipocytes, Cells, Cultured (PMID 35736896)
- HNF1B protein inhibits the reaction [bisphenol A results in increased lipid droplet formation], in Liver, Cell Line (PMID 32623698)
- PPARG protein affects the reaction [bisphenol A results in increased lipid droplet formation], in Liver, Cell Line (PMID 32623698)
- PPARG protein affects the reaction [Fulvestrant inhibits the reaction [bisphenol A results in increased lipid droplet formation]], in Liver, Cell Line (PMID 32623698)
- sulforaphane inhibits the reaction [bisphenol A results in increased lipid droplet formation], in Liver, Cell Line, Transformed (PMID 36670177)
- bisphenol A results in decreased lipid homeostasis, in Hepatocytes, Cell Line, Tumor (PMID 32353385)
- [bisphenol A results in decreased lipid homeostasis] which affects the abundance of Diglycerides, in Hepatocytes, Cell Line, Tumor (PMID 32353385)
- [bisphenol A results in decreased lipid homeostasis] which results in increased abundance of Cholesterol Esters, in Hepatocytes, Cell Line, Tumor (PMID 32353385)
- [bisphenol A results in decreased lipid homeostasis] which results in increased abundance of Phosphatidylcholines, in Hepatocytes, Cell Line, Tumor (PMID 32353385)
- [bisphenol A results in decreased lipid homeostasis] which results in increased abundance of Sphingomyelins, in Hepatocytes, Cell Line, Tumor (PMID 32353385)
- bisphenol A results in increased lipid import into cell, in Uterus, Cervix Uteri, Cell Line, Tumor (PMID 38555994)
- bisphenol A results in increased lipid oxidation, in Erythrocytes (PMID 28259788)
- bisphenol A results in increased lipid oxidation, in Urine (PMID 28202054)
